MNXR180481: Arginosuccinate Lyase

Reaction: Arginosuccinate = fumarate + arginine
Not balanced or not checked.
Compounds:
- Arginosuccinate (MNXM491580; seedM:cpd29972)
- fumarate (MNXM737340; chebi:29806), C4H2O4, charge -2, SMILES O=C([O-])/C=C/C(=O)[O-]
- arginine (MNXM739526; chebi:29016), C6H14N4O2, charge 0, SMILES N=C(N)NCCCC(N)C(=O)O
EC numbers: 4.3.2.1 (argininosuccinate lyase)

The same reaction in each source database:
- ModelSEED rxn33989 (Arginosuccinate Lyase; JM_Cre_373): Arginosuccinate = Fumarate + Amino acid(Arg-)
